4-(2-carboxyphenyl)-4-oxobutanoyl-CoA dehydratase (cyclizing)
KEGG reaction R07263

[Equation]
2-Succinylbenzoyl-CoA <=> 1,4-Dihydroxy-2-naphthoyl-CoA + H2O

[Compounds]
H2O (C00001, H2O)
2-Succinylbenzoyl-CoA (C03160, C32H44N7O20P3S)
1,4-Dihydroxy-2-naphthoyl-CoA (C15547, C32H42N7O19P3S)

[Substrate-product pairs]
2-Succinylbenzoyl-CoA / 1,4-Dihydroxy-2-naphthoyl-CoA (RC01923)

[Pathways]
Ubiquinone and other terpenoid-quinone biosynthesis (map00130)
Metabolic pathways (map01100)
Biosynthesis of secondary metabolites (map01110)
Biosynthesis of cofactors (map01240)

[Modules]
Menaquinone biosynthesis, chorismate (+ polyprenyl-PP) => menaquinol (M00116)
Phylloquinone biosynthesis, chorismate (+ phytyl-PP) => phylloquinol (M00932)

[Enzymes]
1,4-dihydroxy-2-naphthoyl-CoA synthase (EC 4.1.3.36)

[Orthologs]
naphthoate synthase (menB, K01661): Arabidopsis ECHID; E. coli menB

[Comment]
1,4-dihydroxy-2-naphthoyl-CoA synthase

[Cross-references]
RHEA: 26565
